Pathway figure: Molecular Mechanisms of Chondrocyte Proliferation and Differentiation
Paper: Molecular Mechanisms of Chondrocyte Proliferation and Differentiation. Hui Chen, et al. Front Cell Dev Biol. 2021;9:664168. PMC8194090, F2
Text mining of the figure suggests these Homo sapiens genes: LRP6, LRP5, CTNNB1, APC, GSK3B, SOX9, RUNX2, BMP2
Text mining of the figure suggests these Mus musculus genes: Lrp6, Lrp5, Ctnnb1, Apc, Sox9, Runx2, Bmp2

Caption: The canonical Wnt signaling pathway in chondrocytes. In the absence of Wnt, β-catenin could be phosphorylated by CK1 and GSK-3β. When Wnt signaling is activated, Wnt ligands combine with Frizzled and LRP5/6, and then recruit Dsh and destruction complex. So that the level of cytoplasmic β-catenin is increased. Subsequently, β-catenin enter the nucleus and bind to TCF/LEF to regulate the transcription of target genes (Sox9 and Runx2). In addition, BMP2 can increase the expression of nuclear β-catenin, whereas increased expression of Sox9 can inhibit β-catenin signaling and facilitate degradation of β-catenin.
